1,2,7,8-tetrachlorodibenzo-p-dioxin
Mus musculus, Comparative Toxicogenomics Database, MeSH C445379

1,2,7,8-tetrachlorodibenzo-p-dioxin results in increased expression of mRNA:
- Ugt1a6a (PMID 8068691)

Interactions in context:
- AHR protein promotes the reaction [1,2,7,8-tetrachlorodibenzo-p-dioxin results in increased expression of UGT1A6A mRNA] (PMID 8068691)
